PHYH (Homo sapiens): relations recorded in Comparative Toxicogenomics Database
Pathway Commons computed the links between genes from records about chemicals. Many just mean that two genes share a chemical or a treatment in the cited papers.

PHYH has its expression controlled by NOG [PMID 27188386].
PHYH is affected by 2-methylcholine [PMID 21179406]; 5-aza-2'-deoxycytidine [PMID 23300844]; Arsenic [PMID 25304211]; CD437 [PMID 12958071]; aflatoxin B1 [PMID 27153756]; all-trans-retinoic acid [PMID 33167477]; amitriptyline [PMID 15342952]; aristolochic acid A [PMID 33212167]; bisphenol A [PMID 21786754, 29275510, 30903817]; chlorpromazine [PMID 15342952]; cisplatin [PMID 23300844, 27392435]; clarithromycin [PMID 15342952]; clomipramine [PMID 15342952]; copper(II) sulfate [PMID 19549813]; cyclosporin A [PMID 20106945, 25562108]; dicrotophos [PMID 28302478]; dorsomorphin [PMID 27188386]; doxorubicin [PMID 25529476, 29803840]; ethyl methanesulfonate [PMID 23649840]; ivermectin [PMID 32959892]; methotrexate [PMID 17400583]; methyl methanesulfonate [PMID 23649840]; ofloxacin [PMID 15342952]; paracetamol [PMID 15342952]; phenylmercury acetate [PMID 27188386].
PHYH is affected by sertraline [PMID 15342952]; sotalol [PMID 17567588]; sulfamethoxazole [PMID 15342952]; thioridazine [PMID 15342952]; trichostatin A [PMID 26272509, 27188386]; valproic acid [PMID 25979313, 29154799, 29501571].